Organism: Corynebacterium diphtheriae NCTC 13129
Source: RegPrecise 3
Regulator type: Transcription factor
Regulation mode: activator
Size: 7 genes in 6 operons
Method: comparative genomics reconstruction; positions are relative to the first gene's start codon

Regulated operons:
Operon clpC
  Site: GTTCGCTGCTGGCGTAC at -152 (score 5.6)
  clpC (DIP1983): Clp protease
Operon ylbL
  Site: CAACGCTGTCAGCGAAC at -34 (score 4.8)
  ylbL (DIP0730): Lon-like protease with PDZ domain
Operon hflX
  Site: GTTCGCTGTCAGCGAGA at -72 (score 4.8)
  hflX (DIP1439): GTPase
Operon groL2
  Site: TTACGCTGACAGCGATA at -238 (score 4.5)
  groL2 (DIP2020): Heat shock protein 60 family chaperone GroEL
Operon clpP1-clpP2
  Site: CGACGCTGAGAGCGAAC at -107 (score 4.7)
  clpP1 (DIP1792): Clp protease (subunit 1)
  clpP2 (DIP1791): Clp protease (subunit 2)
Operon cg0892
  Site: GTTCGCTGACAGCGTTG at -63 (score 5.7)
  cg0892 (DIP0729): Conserved hypothetical protein

Regulon: ClgR regulon
Biological process: Proteolysis
Effector: DNA damage
Regulator family: XRE
Regulator locus tag: DIP1456
Regulog: ClgR - Corynebacteriaceae
